A mathematical model


Rules and equations
- d(lo)/dt = 0.693147 / thalflo * lo * (-1)
- d(mid)/dt = 0.693147 / thalfmid * mid * (-1)
- d(hi)/dt = 0.693147 / thalfhi * hi * (-1)

Parameters
thalflo = 5 hour; thalfmid = 5 hour; hi mg/L; Ahi = 300 mg/L; lo mg/L; thalfhi = 5 hour; Alo = 1 mg/L; mid mg/L; Amid = 50 mg/L

Initial assignments
- lo = Alo
- mid = Amid
- hi = Ahi

This is Comp1DecaySalicylicAcid_0 (Physiome JSim model).



MODEL NUMBER: 0394 MODEL NAME: Comp1DecaySalicylicAcid SHORT DESCRIPTION: The half-life for ingestion of low, middle, and high concentrations of Salicylic acid are computed for three separate experiments. DETAILED DESCRIPTION: Assume the removal of salicylic acid from the plasma in a human body is a simple decay process. The governing equation would be
d[SA]/dt = -k*[SA].
where k is the rate constant and [SA] is the concentration of salicylic acid.
Given the initial condition at t=t.min (time=0) SA=SA0, the solution is
[SA(t)] = SA0*exp(-k*t).
The equation for the half life is
SA0/2 = SA0*exp(-k*thalf). Solving for k,
k=ln(2)/thalf;
The data for low dose aspirin ingestion [Benedek et al., 1995] is based on averaged plasma concentrations from 10 healthy male volunteers who ingested an 80 mg tablet of aspirin. The last seven points were digitized from the authors' figure (their Figure 1, right panel, dose period 1, open squares).
The data for mid dose aspirin ingestion [Aarons et al., 1989] is based on averaged plasma concentrations from 9 female and 9 male healthy volunteers, who ingested 1000 mg of lysine acetyl salicylate. The last eleven points were digitized from authors' figure (their Figure 4, the solid triangles indicating oral administration of the dose).
The data for the high dose aspirin ingestion [Prescott et al., 1982] is based on averaged plasma concentrations from 16 patients being treated for mild salicylism (plasma salicylate concentrations 250-400 mg/L). The last nine points were digitized from authors' figure (their Figure 1, open circles). In the aspirin overdose cases, the authors were attempting to discern best treatment methods.
KEY WORDS: aspirin, salicylic acid, half life, clearance, tutorial
REFERENCES: 1. Aarons L, Hopkins K, Rowland M, Brossel S, Thiercelin JF. Route of administration and sex differences in the pharmacokinetics of aspirin, administered as its lysine salt. Pharmaceutical Res 6: 660-666, 1989
2. Benedek IH, Joshi AS, Pieniaszek HJ, SY King SY, Kornhauser DM. Variability in the pharmacokinetics and pharmacodynamics of low dose aspirin in healthy male volunteers. J. Clin. Pharmacol 35: 1181-1186, 1995.
3. Prescott LF, Balali-Mood M, Critchley JA, Johnstone AF, Proudfoot AT. Diuresis or urinary alkalinisation for salicylate poisoning? Br Med J (Clin Res Ed). 1982 November 13; 285(6352): 1383–1386.
REVISION HISTORY: Written January 15, 2015 by GMR
JSim SOFTWARE COPYRIGHT AND REQUEST FOR ACKNOWLEDGMENT OF USE:
JSim software was developed with support from NIH grants HL088516, and HL073598. Please cite these grants in any publication for which this software is used and send one reprint of published abstracts or articles to the address given below. Academic use is unrestricted. Software may be copied so long as this copyright notice is included.
Contact Information:
The National Simulation Resource, Director J. B. Bassingthwaighte, Department of Bioengineering, University of Washington, Seattle, WA 98195-5061